MNXR202318: reaction in the MetaNetX namespace

Reaction: (11Z,14Z)-eicosadienoate + O2 = 12-hydroperoxy-(10E,14Z)-eicosadienoate
Mass and charge balanced.
Compounds:
- (11Z,14Z)-eicosadienoate (MNXM1106188; chebi:77220), C20H35O2, charge -1, SMILES CCCCC/C=C\C/C=C\CCCCCCCCCC(=O)[O-]
- O2 (MNXM735438; chebi:15379), O2, charge 0, SMILES O=O
- 12-hydroperoxy-(10E,14Z)-eicosadienoate (MNXM1378799; chebi:194414), C20H35O4, charge -1, SMILES CCCCC/C=C\CC(/C=C/CCCCCCCCC(=O)[O-])OO

The same reaction in each source database:
- Rhea 75659: (11Z,14Z)-eicosadienoate + O2 = 12-hydroperoxy-(10E,14Z)-eicosadienoate
